# CASP7
Type: protein
Organism: Homo sapiens
Identifier: P55210
Protein name: Caspase-7

Curated causal relations that act on it:
CASP8 (Caspase-8) up-regulates CASP7 by cleavage.
  Evidence (PMID 18073771; Homo sapiens): Active caspase-8 then proteolytically processes and activates caspase-7
  Evidence (PMID 9727491; Homo sapiens): Casp8 can activate downstream caspases like caspase-6, and caspase-7 by directly cleaving them.

Caspase 8 complex (complex: CASP8) up-regulates CASP7 by cleavage.
  Evidence (PMID 9727491; Homo sapiens): Casp8 can activate downstream caspases like caspase-6, and caspase-7 by directly cleaving them.
  Evidence (PMID 18073771; Homo sapiens): Active caspase-8 then proteolytically processes and activates caspase-7

SRC (Proto-oncogene tyrosine-protein kinase Src) up-regulates the activity of CASP7 by phosphorylation.
  Evidence (PMID 24407236; Homo sapiens): Src enhances caspase-7 activity in vitro and in cells. When all four sites were mutated to phenylalanine, the in vitro kinase assay results showed that phosphorylation of the Mut-caspase-7 protein by Src decreased dramatically compared with Wt-caspase-7, suggesting that these four sites, Tyr58, Tyr151, Tyr229 and Tyr230, are the most important sites of caspase-7 to be phosphorylated by Src (XREF_FIG).

XIAP (E3 ubiquitin-protein ligase XIAP) destabilizes CASP7 by binding.
  Evidence (PMID 11257231; in vitro): Our crystal structure of the complex between xiap (linker-bir2) and caspase-7 surprisingly revealed that the linker is the major determinant of binding and inhibition for the caspase.
  Evidence (PMID 11583623; in vitro): Xiap is an endogenous inhibitor of caspase-7

PAK2 (Serine/threonine-protein kinase PAK 2) down-regulates CASP7 by phosphorylation at Thr173 (FRGDRCKtLLEKPKL), Ser239 (WRSPGRGsWFVQALC), Ser30 (DAKPDRSsFVPSLFS).
  Evidence (PMID 21555521; Homo sapiens, breast cancer cell): Pak2 can bind with caspase-7 and phosphorylate caspase-7 at the ser-30, thr-173, and ser-239 sites. Functionally, the phosphorylation of caspase-7 decreases its activity, thereby inhibiting cellular apoptosis.